Gene list: KAUFMANN_DIRECT_CHX/DEX+CHX-HYBRIDIZATION_UP
Species: Arabidopsis thaliana
Database: PlantGSEA
Description: Up-differentially expressed genes were also identified from the direct Chx vs. Dex+Chx hybridizations (Table S5 PubmedID:20360106)
Collection: Literature

Genes (19):
ATGA2OX1, AT2G44130, WRKY57, AT1G01448, AT5G22430, AT2G35070, AT2G20670, AP3, RL4, AT5G19190, PTF1, BGAL4, THI2.2, LHB1B1, AT1G27461, AT1G21540, RBL14, AT5G57250, AT3G26700
